MNXR147397: hexadecanoyl-[acyl-carrier protein] hydrolase

Reaction: hexadecanoate + Acyl-carrier protein = palmitoyl-[acyl-carrier protein] + H2O
Not balanced or not checked.
Compounds:
- hexadecanoate (MNXM108; chebi:7896), C16H31O2, charge -1, SMILES CCCCCCCCCCCCCCCC(=O)[O-]
- Acyl-carrier protein (MNXM740694; keggC:C00229), H4S*, charge 0, SMILES [H]S[*]([H])([H])[H]
- palmitoyl-[acyl-carrier protein] (MNXM728536; chebi:5697), C16H31OS*, charge 0, SMILES [*]SC(=O)CCCCCCCCCCCCCCC
- H2O (WATER; mnx:WATER), H2O, charge 0, SMILES [H]O[H]
EC numbers: 2.3.1.85 (fatty-acid synthase system); 3.1.2.14 (oleoyl-[acyl-carrier-protein] hydrolase)

The same reaction in each source database:
- KEGG R01706 (hexadecanoyl-[acyl-carrier protein] hydrolase): Hexadecanoyl-[acp] + H2O <=> Acyl-carrier protein + Hexadecanoic acid
